Cysteine Proteinase Inhibitors
Mus musculus, Comparative Toxicogenomics Database, MeSH D015853

Effects on cell and tissue processes:
- [Cysteine Proteinase Inhibitors co-treated with pepstatin] results in decreased lysosomal protein catabolic process, in Embryo, Mammalian, Fibroblasts, Cells, Cultured (PMID 27667695)
- [[Cysteine Proteinase Inhibitors co-treated with pepstatin] results in decreased lysosomal protein catabolic process] promotes the reaction [methylmercuric chloride results in increased positive regulation of autophagosome assembly], in Embryo, Mammalian, Fibroblasts, Cells, Cultured (PMID 27667695)
